4-Chlorobenzoate (cpd01582) in ModelSEED biochemistry

formula C7H4ClO2, charge -1, mass 155.0; SMILES O=C([O-])c1ccc(Cl)cc1; InChIKey XRHGYUZYPHTUJZ-UHFFFAOYSA-M

Synonyms: 4-Chlorobenzoic acid; p-chlorobenzoate; pCl-benzoate anion

KEGG C02370; MetaCyc CPD-615; ChEBI 17861

Formed in:
- H+ + 4-Hydroxybenzoate => H2O + 4-Chlorobenzoate (rxn00969, EC 3.8.1.6)
- H2O + 4-Chlorobenzaldehyde => 3 H+ + 4-Chlorobenzoate (rxn03566, EC 1.2.-.-)
- H2O + 2-Hydroxy-6-oxo-6-(4'-chlorophenyl)-hexa-2,4-dienoate => H+ + Oxopent-4-enoate + 4-Chlorobenzoate (rxn03660, EC 3.7.1.8)
Consumed in:
- ATP + CoA + 4-Chlorobenzoate <=> PPi + AMP + 4-Chlorobenzoyl-CoA (rxn02764, EC 6.2.1.33)
- 4-Chlorobenzoate => 6-Oxo-2-hydroxy-7-(4'-chlorophenyl)-3,8,8,8-tetrachloroocta-2E,4E- dienoate (rxn03769)
- H2O + 4-Chlorobenzoate <=> H+ + Cl- + 4-Hydroxybenzoate (rxn05961, EC 3.8.1.6)